EC 1.14.14.55, quinine 3-monooxygenase (SABIO-RK enzyme)
Other names: quinine,NADPH:oxygen oxidoreductase; quinine 3-hydroxylase
Class: Oxidoreductases > Acting on paired donors with incorporation of molecular oxygen > With reduced flavin or flavoprotein as one donor, and incorporation of one atom of oxygen

Reactions measured:
- H+ + NADPH + O2 + Quinine <-> H2O + NADP+ + 3-Hydroxyquinine
- H+ + NADPH + O2 + 7-Benzyloxyquinoline <-> H2O + NADP+ + Benzaldehyde + 7-Hydroxyquinoline
- H+ + NADPH + O2 + Testosterone <-> H2O + NADP+ + 15beta-Hydroxytestosterone
- H+ + NADPH + O2 + Testosterone <-> H2O + NADP+ + 1beta-Hydroxytestosterone
- H+ + NADPH + O2 + Testosterone <-> H2O + NADP+ + 2beta-Hydroxytestosterone
- H+ + NADPH + O2 + Testosterone <-> H2O + NADP+ + 6beta-Hydroxytestosterone
- H+ + NADPH + O2 + Carbamazepine <-> H2O + NADP+ + Carbamazepine-10,11-epoxide
- H+ + NADPH + O2 + Nevirapine <-> H2O + NADP+ + 2-Hydroxy-nevirapine
- NADPH + O2 + Pradefovir <-> H2O + NADP+ + Adefovir